A drug

Properties
Formula: C65H86CuN14O19S2. 2H
Exact mass: 1495.5088
Mol weight: 1497.1526

Efficacy
Diagnostic (neuroendocrine tumors), Radioactive agent

Targets
SSTR2

Pathways of the targets
Neuroactive ligand-receptor interaction (hsa04080)
Growth hormone synthesis, secretion and action (hsa04935)
Gastric acid secretion (hsa04971)

Name of this drug: Copper Cu 64 dotatate
KEGG drug D11882
Also called: Detectnet (TN)

Classification
Anatomical Therapeutic Chemical (ATC) classification > V VARIOUS > V09 DIAGNOSTIC RADIOPHARMACEUTICALS > V09I TUMOUR DETECTION > V09IX Other diagnostic radiopharmaceuticals for tumour detection > V09IX15 Copper (64Cu) dotatate
Target-based classification of drugs > G Protein-coupled receptors > Rhodopsin family > Somatostatin > SSTR2
New drug approvals in the USA [br08319.html] > New molecular entities and new therapeutic biological products
New drug approvals in the USA, Europe and Japan [br08328.html] > Approval dates by FDA, EMA and PMDA

Comment
Indicated for use with positron emission tomography (PET) for localization of somatostatin receptor positive neuroendocrine tumors (NETs)
ATC code: V09IX15
Product: D11882<US>

Cross-references
CAS: 1426155-87-4
